Organism: Homo sapiens
Source: CollecTRI2
Regulator class: transcription cofactor
Content: signed links from curated resources and from text mining of abstracts (ExTRI2); counts in brackets are statements of an increase or a decrease

Activated targets (36):
- ACTA2 (actin alpha 2, smooth muscle): ExTRI2; PMID 37749872
- APAF1 (apoptotic peptidase activating factor 1): ExTRI2; PMID 27208501
- ATOH1 (atonal bHLH transcription factor 1): ExTRI2 (3 up, 0 down); PMID 15056715
- BAX (BCL2 associated X, apoptosis regulator): ExTRI2 (2 up, 0 down); PMID 33725320, 30115961
- BMP4 (bone morphogenetic protein 4): ExTRI2; PMID 24744701
- CASP3 (caspase 3): ExTRI2 (2 up, 0 down); PMID 23420441, 30115961
- CAT (catalase): SIGNOR (2 up, 0 down); PMID 22493435
- CDKN1A (cyclin dependent kinase inhibitor 1A): ExTRI2; PMID 18288394
- CREB1 (cAMP responsive element binding protein 1): ExTRI2 (3 up, 0 down); PMID 23058912
- CREB3L3 (cAMP responsive element binding protein 3 like 3): ExTRI2; PMID 37488285
- CXCL3 (C-X-C motif chemokine ligand 3): ExTRI2 (2 up, 0 down); PMID 23115191
- DGKQ (diacylglycerol kinase theta): ExTRI2; PMID 34395258
- FGF21 (fibroblast growth factor 21): ExTRI2 (7 up, 0 down); PMID 30842568, 32054962
- G6PC1 (glucose-6-phosphatase catalytic subunit 1): ExTRI2 (3 up, 0 down); PMID 24647738, 34556771, 23058912
- HAMP (hepcidin antimicrobial peptide): ExTRI2 (5 up, 0 down); PMID 25839654
- INS (insulin): ExTRI2 (3 up, 0 down); PMID 23703573
- KLF15 (KLF transcription factor 15): ExTRI2 (3 up, 0 down); PMID 30842568, 32054962
- LARS1 (leucyl-tRNA synthetase 1): ExTRI2; PMID 34395258
- NR4A1 (nuclear receptor subfamily 4 group A member 1): ExTRI2 (2 up, 0 down); PMID 24647738
- PCK1 (phosphoenolpyruvate carboxykinase 1): ExTRI2; PMID 34556771
- PCK2 (phosphoenolpyruvate carboxykinase 2, mitochondrial): ExTRI2; PMID 23058912
- PDGFD (platelet derived growth factor D): ExTRI2; PMID 34395258
- PDX1 (pancreatic and duodenal homeobox 1): ExTRI2 (3 up, 0 down); PMID 23703573
- PIN1 (peptidylprolyl cis/trans isomerase, NIMA-interacting 1): ExTRI2; PMID 15788397
- PRMT1 (protein arginine methyltransferase 1): ExTRI2; PMID 8663146, 23089312, 9642256
- RAG1 (recombination activating 1): ExTRI2; PMID 28628091
- RAG2 (recombination activating 2): ExTRI2; PMID 28628091
- RRAGA (Ras related GTP binding A): ExTRI2; PMID 34395258
- SOD1 (superoxide dismutase 1): ExTRI2, SIGNOR (3 up, 0 down); PMID 22493435, 36672132
- SOD2 (superoxide dismutase 2): ExTRI2, SIGNOR (7 up, 0 down); PMID 22493435, 24047462, 18840609
- SPHK1 (sphingosine kinase 1): TRRUST; PMID 16516161
- TH (tyrosine hydroxylase): ExTRI2; PMID 11930152
- TP53 (tumor protein p53): ExTRI2; PMID 19254457, 27208501, 28251885
- TP53AIP1 (tumor protein p53 regulated apoptosis inducing protein 1): ExTRI2; PMID 27208501
- TSC1 (TSC complex subunit 1): ExTRI2; PMID 29808317
- YY1 (YY1 transcription factor): ExTRI2 (5 up, 0 down); PMID 25839654, 28095641

Repressed targets (39):
- AKT1 (AKT serine/threonine kinase 1): ExTRI2 (2 up, 2 down); PMID 26722427, 34485119, 24698107, 22341854, 18556508
- AR (androgen receptor): ExTRI2; PMID 21172304
- CBLN1 (cerebellin 1 precursor): ExTRI2 (0 up, 2 down); PMID 38205248
- CCNA2 (cyclin A2): ExTRI2 (0 up, 2 down); PMID 25721086, 15302583
- CCNB1 (cyclin B1): ExTRI2 (0 up, 5 down); PMID 19615363, 18393292, 31992359, 15302583
- CCND1 (cyclin D1): ExTRI2, TRRUST (1 up, 28 down); PMID 15870875, 16849553, 17371797, 15056715, 23420441, 22392501, 27333946, 27510158 and 11 more
- CCNE1 (cyclin E1): ExTRI2; PMID 29441724
- CDH1 (cadherin 1): ExTRI2; PMID 37749872
- CDK1 (cyclin dependent kinase 1): ExTRI2; PMID 19615363
- CDK2 (cyclin dependent kinase 2): ExTRI2; PMID 28099584
- CDK4 (cyclin dependent kinase 4): ExTRI2 (0 up, 2 down); PMID 34485119, 9766435
- CNOT7 (CCR4-NOT transcription complex subunit 7): ExTRI2 (0 up, 2 down); PMID 18974182
- CSK (C-terminal Src kinase): ExTRI2; PMID 22562501
- CTNNB1 (catenin beta 1): ExTRI2; PMID 27510158
- CTSE (cathepsin E): ExTRI2; PMID 29385670
- EIF2A (eukaryotic translation initiation factor 2A): ExTRI2; PMID 31138781
- EIF3A (eukaryotic translation initiation factor 3 subunit A): ExTRI2; PMID 31138781
- EIF4G2 (eukaryotic translation initiation factor 4 gamma 2): ExTRI2; PMID 31138781
- FOXM1 (forkhead box M1): ExTRI2 (1 up, 3 down); PMID 19615363, 18393292, 31992359, 20432256
- GFAP (glial fibrillary acidic protein): ExTRI2; PMID 33812385
- HRAS (HRas proto-oncogene, GTPase): TRRUST; PMID 20197462
- ID3 (inhibitor of DNA binding 3): ExTRI2; PMID 20020054
- IL6 (interleukin 6): ExTRI2 (0 up, 6 down); PMID 23917204
- KLK3 (kallikrein related peptidase 3): ExTRI2, TRRUST, SIGNOR (0 up, 5 down); PMID 21172304
- MMP1 (matrix metallopeptidase 1): ExTRI2; PMID 22392501
- MMP2 (matrix metallopeptidase 2): ExTRI2; PMID 34485119, 22392501
- MMP9 (matrix metallopeptidase 9): ExTRI2 (0 up, 2 down); PMID 34485119, 26925784
- MTOR (mechanistic target of rapamycin kinase): ExTRI2; PMID 18556508
- MYC (MYC proto-oncogene, bHLH transcription factor): ExTRI2 (0 up, 7 down); PMID 22341854, 27510158, 31992359, 33406417, 27409164
- NFATC2 (nuclear factor of activated T cells 2): ExTRI2; PMID 29808317
- NOX4 (NADPH oxidase 4): ExTRI2 (0 up, 2 down); PMID 25798836
- NUCLEOLIN (nucleolin multifunctional protein): ExTRI2 (0 up, 6 down); PMID 29472702
- PHLPP2 (PH domain and leucine rich repeat protein phosphatase 2): ExTRI2; PMID 29808317
- SLC7A11 (solute carrier family 7 member 11): ExTRI2; PMID 35522946
- SRC (SRC proto-oncogene, non-receptor tyrosine kinase): ExTRI2 (0 up, 2 down); PMID 22562501
- STAT3 (signal transducer and activator of transcription 3): ExTRI2 (1 up, 1 down); PMID 23917204, 37415745
- TNF (tumor necrosis factor): ExTRI2; PMID 29472702
- TWIST1 (twist family bHLH transcription factor 1): ExTRI2 (0 up, 2 down); PMID 31138781
- VIM (vimentin): ExTRI2 (1 up, 1 down); PMID 27932314, 37749872

Targets with no sign in the literature, given a positive sign by the database's default rules (14):
- BTG1 (BTG anti-proliferation factor 1): ExTRI2; PMID 11267995
- BTG3 (BTG anti-proliferation factor 3): ExTRI2; PMID 11267995
- BTG4 (BTG anti-proliferation factor 4): ExTRI2; PMID 11267995
- CCNL2 (cyclin L2): ExTRI2; PMID 24744701
- CCR3 (C-C motif chemokine receptor 3): ExTRI2; PMID 37421620
- CYBB (cytochrome b-245 beta chain): ExTRI2; PMID 35972670
- ESR1 (estrogen receptor 1): ExTRI2; PMID 11136725
- IDS (iduronate 2-sulfatase): ExTRI2; PMID 24744701
- MAPK1 (mitogen-activated protein kinase 1): ExTRI2; PMID 34485119
- MIR215 (microRNA 215): ExTRI2; PMID 34979378
- PTCH1 (patched 1): ExTRI2; PMID 27965576
- RARB (retinoic acid receptor beta): ExTRI2; PMID 16782888
- TOB1 (transducer of ERBB2, 1): ExTRI2; PMID 20513747, 11267995
- TOB2 (transducer of ERBB2, 2): ExTRI2; PMID 11267995

Regulator: BTG2 (BTG anti-proliferation factor 2)
